Equation: 5D-5-O-methyl-chiro-inositol + NADP(+) = 2D-5-O-methyl-2,3,5/4,6-pentahydroxycyclohexanone + NADPH + H(+)
Left side:
- 5D-5-O-methyl-chiro-inositol [D-pinitol]: CHEBI:28548; formula C7H14O6, charge 0; SMILES CO[C@H]1[C@H](O)[C@@H](O)[C@@H](O)[C@H](O)[C@@H]1O
- NADP(+) [NADP(3−)]: CHEBI:58349; formula C21H25N7O17P3, charge -3; SMILES NC(=O)c1ccc[n+]([C@@H]2O[C@H](COP(=O)([O-])OP(=O)([O-])OC[C@H]3O[C@@H](n4cnc5c(N)ncnc54)[C@H](OP(=O)([O-])[O-])[C@@H]3O)[C@@H](O)[C@H]2O)c1
Right side:
- 2D-5-O-methyl-2,3,5/4,6-pentahydroxycyclohexanone: CHEBI:16058; formula C7H12O6, charge 0; SMILES CO[C@H]1[C@H](O)[C@@H](O)[C@@H](O)C(=O)[C@@H]1O
- NADPH [NADPH(4−)]: CHEBI:57783; formula C21H26N7O17P3, charge -4; SMILES NC(=O)C1=CN([C@@H]2O[C@H](COP(=O)([O-])OP(=O)([O-])OC[C@H]3O[C@@H](n4cnc5c(N)ncnc54)[C@H](OP(=O)([O-])[O-])[C@@H]3O)[C@@H](O)[C@H]2O)C=CC1
- H(+) [hydron]: CHEBI:15378; formula H, charge 1; SMILES [H+]
Reaction SMILES (left to right): CO[C@H]1[C@H](O)[C@@H](O)[C@@H](O)[C@H](O)[C@@H]1O.NC(=O)C1=CC=C[N+]([C@@H]2O[C@H](COP(=O)([O-])OP(=O)([O-])OC[C@H]3O[C@@H](N4C=NC5=C4N=CN=C5N)[C@H](OP(=O)([O-])[O-])[C@@H]3O)[C@@H](O)[C@H]2O)=C1>>CO[C@H]1[C@H](O)[C@@H](O)[C@@H](O)C(=O)[C@@H]1O.NC(=O)C1=CN([C@@H]2O[C@H](COP(=O)([O-])OP(=O)([O-])OC[C@H]3O[C@@H](N4C=NC5=C4N=CN=C5N)[C@H](OP(=O)([O-])[O-])[C@@H]3O)[C@@H](O)[C@H]2O)C=CC1.[H+]
Status: approved, chemically balanced.

Literature: PMID:4389340

Enzyme classification: EC 1.1.1.142, D-pinitol dehydrogenase
Gene Ontology function: GO:0047832 D-pinitol dehydrogenase activity
Cross-references: MetaCyc D-PINITOL-DEHYDROGENASE-RXN; KEGG R03498
Rhea entry RHEA:20437.
